A KEGG organism pathway
Organism: Homo sapiens (human) (Eukaryotes > Animals > Mammals > Primates)

## Genes
  CLEC4M (10332): C-type lectin domain family 4 member M [K06563]
  CCR5 (1234): C-C motif chemokine receptor 5 [K04180]
  CD209 (30835): CD209 molecule [K06563]
  CXCR4 (7852): C-X-C motif chemokine receptor 4 [K04189]
  CD4 (920): CD4 molecule [K06454]

## Compounds on the reference map, across all species
Heparan sulfate

Name of this pathway: Virion - Human immunodeficiency virus - Homo sapiens (human)
KEGG pathway hsa03260
Class: Genetic Information Processing > Information processing in viruses

## Related pathways
  Viral life cycle - HIV-1; Human immunodeficiency virus 1 infection

## References
  Zhao G et al. Mature HIV-1 capsid structure by cryo-electron microscopy and all-atom molecular dynamics. Nature 497:643-6 (2013) PMID:23719463
